# TCA Cycle (SMP0002414, PW002520)

Organism: Arabidopsis thaliana
Category: Metabolite Pathway / Metabolic

## Summary
The TCA cycle (tricarboxylic acid cycle) is also known as the citric acid cycle and the Krebs cycle. This pathway is the catabolism of aerobic respiration which produces energy and reducing power. It also initiates the production of precursors necessary for biosynthesis. If the carbon source for the cycle is acetate then citrate synthase becomes rate-limiting. Respiration produces ATP through a process of compounds acting as electron donors transferring electrons to electron acceptors. During this electron transport chain, a proton motive force is generated by the transport of protons outside the cytoplasmic membrane. As protons return to the cytoplasm, a multisubunit ATPase catalyzes the production of ATP from the proton motive force energy. During aerobic respiration, the final electron acceptor is oxygen. During anaerobic respiration, several organic compounds act as acceptors such as hydrogen, fumarate and nitrate. The cycle can start from Acetyl-CoA interacting with Oxalacetic acid and water through a citrate synthase monomer resulting in a hydrogen ion, CoA and a Citric Acid. The latter compound is dehydrated by a Citrate hydro-lyase resulting in the release of water and a cis-Aconitic acid. This compound is then hydrated through a Citrate hydro-lyase resulting in a D-threo-Isocitric acid. This compound is decarboxylated by an NADP dependent Citrate dehydrogenase, resulting in a release of carbon dioxide and NADPH and Oxoglutaric acid. The oxoglutaric acid interacts with a Coenzyme A through a NAD driven 2-oxoglutarate dehydrogenase resulting in a release of carbon dioxide, an NADH and succinyl-CoA. The succinyl-CoA interacts with a phosphate and an ADP through a 2-oxoglutarate dehydrogenase resulting in a CoA, an ATP and Succinic Acid. Succinic acid interacts with a ubiquinone, in this case a ubiquinone 1 through a succinate:quinone oxidoreductase resulting in an ubiquinol, in this case a ubiquinol-1 and a fumaric acid. The fumaric acid interacts with water through a fumarase hydratase resulting in a L-Malic acid. Malic acid can either react with a NAD dependent dehydrogenase resulting in the release of pyruvate. Malic Acid acid can also react with a malate dehydrogenase resulting in the release of oxalacetic acid

## Reactions
1. L-Malic acid <=> Water + Fumaric acid; catalysed by Fumarate hydratase, mitochondrial (FUM1); EC 4.2.1.2
2. L-Malic acid + NAD => NADH + Pyruvic acid + Carbon dioxide; catalysed by malate dehydrogenase, NAD-requiring (NAD-ME1); EC 1.1.1.38
3. Transport: Pyruvic acid [Cytosol] => Pyruvic acid [Mitochondrial Matrix]; transporter: Mitochondrial pyruvate carrier (AT4G22310, AT5G20090, AT4G14695, AT4G05590)
4. Coenzyme A + Pyruvic acid + NAD => NADH + Carbon dioxide + Acetyl-CoA; catalysed by Pyruvate dehydrogenase complex (E1 ALPHA, IAR4); EC 1.2.4.1
5. Water + Acetyl-CoA + Oxalacetic acid => Coenzyme A + Citric acid; catalysed by Citrate synthase, mitochondrial (ATCS); EC 2.3.3.1
6. Citric acid <=> cis-Aconitic acid + Water; catalysed by Aconitate hydratase, mitochondrial (ACO1, ACO3, ACO2); EC 4.2.1.3
7. cis-Aconitic acid + Water <=> Isocitric acid; catalysed by Aconitate hydratase, mitochondrial (ACO1, ACO3, ACO2); EC 4.2.1.3
8. NAD + Isocitric acid => NADH + Oxoglutaric acid + Hydrogen Ion + Carbon dioxide; catalysed by Isocitrate dehydrogenase (IDH1, IDH2, IDH-III, IDH-IV, IDH-V, IDH-VI); EC 1.1.1.41
9. Coenzyme A + Oxoglutaric acid + NAD => NADH + Succinyl-CoA + Hydrogen Ion + Carbon dioxide; catalysed by Oxoglutarate dehydrogenase complex (AT5G65750, AT3G55410); EC 1.2.4.2
10. Guanosine diphosphate + Succinyl-CoA + Phosphate <=> Succinic acid + Coenzyme A + Guanosine triphosphate; catalysed by Succinyl-CoA ligase (AT5G08300, AT5G23250, AT2G20420)
11. Succinic acid + Coenzyme Q10 + FAD <=> Fumaric acid + QH2 + FADH; catalysed by Succinate dehydrogenase (SDH3-2, SDH2-2, SDH3-1, SDH1-1, SDH4, SDH5, SDH6, SDH8); EC 1.3.5.1

## Linked pathways
Glutamate Metabolism (SMP0000072) via Oxoglutaric acid; Ketone Body Metabolism (SMP0000071) via Acetyl-CoA; Valine, Leucine, and Isoleucine Degradation (SMP0000032) via Acetyl-CoA; Oxidation of Branched-Chain Fatty Acids (SMP0000030) via Acetyl-CoA; Lysine Degradation (SMP0000037) via Acetyl-CoA; Glycolysis (SMP0000040) via Pyruvic acid; Alanine Metabolism (SMP0000055) via Oxalacetic acid, Oxoglutaric acid; Fatty Acid Metabolism (SMP0000051) via Acetyl-CoA; Urea Cycle (SMP0000059) via Fumaric acid; Aspartate Metabolism (SMP0000067) via Fumaric acid, Oxalacetic acid; Tryptophan Metabolism (SMP0000063) via Acetyl-CoA; Pyruvate Metabolism (SMP0000060) via Acetyl-CoA, Pyruvic acid, Oxalacetic acid; Mitochondrial Electron Transport Chain (SMP0000355) via FADH; Malate-Aspartate Shuttle (SMP0000129) via Oxoglutaric acid; Gluconeogenesis (SMP0000128) via Oxoglutaric acid, Pyruvic acid; Tyrosine Metabolism (SMP0000006) via Fumaric acid; Glucose-Alanine Cycle (SMP0000127) via Oxoglutaric acid; Propanoate Metabolism (SMP0000016) via Acetyl-CoA, Succinic acid; Arginine and Proline Metabolism (SMP0000020) via Fumaric acid

## Proteins
Pyruvate dehydrogenase E1 component subunit alpha-2, mitochondrial (IAR4, Q8H1Y0); Pyruvate dehydrogenase E1 component subunit alpha-1, mitochondrial (E1 ALPHA, P52901); Mitochondrial pyruvate carrier 4 (AT4G22310, O49636); Mitochondrial pyruvate carrier 3 (AT4G05590, Q8LD38); Fumarate hydratase 1, mitochondrial (FUM1, P93033); NAD-dependent malic enzyme 1, mitochondrial (NAD-ME1, Q9SIU0); Mitochondrial pyruvate carrier 2 (AT4G14695, Q8L7H8); Mitochondrial pyruvate carrier 1 (AT5G20090, Q949R9); Succinate dehydrogenase [ubiquinone] iron-sulfur subunit 2, mitochondrial (SDH2-2, Q8LB02); Succinate dehydrogenase [ubiquinone] flavoprotein subunit 1, mitochondrial (SDH1-1, O82663); Succinate dehydrogenase subunit 3-1, mitochondrial (SDH3-1, P0DKI0); Succinyl-CoA ligase [ADP-forming] subunit alpha-1, mitochondrial (AT5G08300, P68209); Succinate dehydrogenase subunit 8, mitochondrial (SDH8, Q9SKE0); Succinyl-CoA ligase [ADP-forming] subunit beta, mitochondrial (AT2G20420, O82662); Succinyl-CoA ligase [ADP-forming] subunit alpha-2, mitochondrial (AT5G23250, Q8LAD2); Succinate dehydrogenase subunit 4, mitochondrial (SDH4, Q941A0); Succinate dehydrogenase subunit 3-2, mitochondrial (SDH3-2, P0DKI1); Succinate dehydrogenase subunit 6, mitochondrial (SDH6, Q941A6); Succinate dehydrogenase subunit 5, mitochondrial (SDH5, Q9SX77); 2-oxoglutarate dehydrogenase, E1 component 2 (AT5G65750, Q9FLH2); 2-oxoglutarate dehydrogenase, E1 component (AT3G55410, F4IWV2); Aconitate hydratase 1 (ACO1, Q42560); Isocitrate dehydrogenase [NAD] catalytic subunit 6, mitochondrial (IDH-VI, Q8LG77); Aconitate hydratase 3, mitochondrial (ACO2, Q94A28); Aconitate hydratase 2, mitochondrial (ACO3, Q9SIB9); Isocitrate dehydrogenase [NAD] regulatory subunit 3, mitochondrial (IDH-III, O81796); Isocitrate dehydrogenase [NAD] regulatory subunit 2, mitochondrial (IDH2, P93032); Isocitrate dehydrogenase [NAD] catalytic subunit 5, mitochondrial (IDH-V, Q945K7); Putative isocitrate dehydrogenase [NAD] subunit-like 4 (IDH-IV, Q9LQK9); Isocitrate dehydrogenase [NAD] regulatory subunit 1, mitochondrial (IDH1, Q8LFC0); Citrate synthase 4, mitochondrial (ATCS, P20115)

## Metabolites
Acetyl-CoA; Carbon dioxide; Citric acid; Coenzyme A; Coenzyme Q10; FAD; FADH; Fumaric acid; Guanosine diphosphate; Guanosine triphosphate; Hydrogen Ion; Isocitric acid; L-Malic acid; NAD; NADH; Oxalacetic acid; Oxoglutaric acid; Phosphate; Pyruvic acid; QH2; Succinic acid; Succinyl-CoA; Water; cis-Aconitic acid

## References
PMID 20528775, PMID 15923350, PMID 18223148, PMID 10617197, PMID 27862469, PMID 14593172, PMID 11130714, PMID 9501997